Organism: Homo sapiens

Receptors in cell-cell communication lists:
- ESR1 (Estrogen receptor): listed by MetaLinksDB; metabolite binding; score 515
- ESR2 (Estrogen receptor beta): listed by MetaLinksDB; metabolite binding; score 653

Ligand: 16,17-Epiestriol